11,12-dihydro-(12R)-hydroxyleukotriene C4 (Homo sapiens): relations recorded in Recon X
These relations were computed from reaction records, so a cited paper may support only one of the underlying steps.

11,12-dihydro-(12R)-hydroxyleukotriene C4 is produced from 11,12-dihydro-12-oxoleukotriene C4 [PMID 8244977].
11,12-dihydro-(12R)-hydroxyleukotriene C4 is used to produce 11,12-dihydro-12-oxoleukotriene C4 [PMID 8244977].